Organism: Helicobacter acinonychis (strain Sheeba)

Sub-pathway: protoheme from protoporphyrin-IX
Step 1 of 1: Ferrochelatase, gene hemH (Hac_0490), UniProt Q17YG0, EC 4.98.1.1
  heme b + 2 H(+) = protoporphyrin IX + Fe(2+) [RHEA:22584]
  Location: Cytoplasm
  Function: Catalyzes the ferrous insertion into protoporphyrin IX.
  Evidence for the pathway: by sequence model

Pathway: protoheme biosynthesis (porphyrin-containing compound metabolism) in Helicobacter acinonychis (strain Sheeba).
